# General transcription factor TFIIE complex
Organism: Drosophila melanogaster
Complex Portal accession: CPX-2253

General transcription factor complex which recruits TFIIH to complete the assembly of the preinitiation complex which forms on gene promoters during a transcription cycle and consists of Pol II (CPX-2625), general transcription factors (TFIID, TFIIA, TFIIB, TFIIF, TFIIE, and TFIIH) and the mediator complex (CPX-2308). Both subunits of the complex act to anchor the TFIIH kinase module (CAK) within the preinitiation complex. The TFIIE complex appears to directly influence the transition from initiation to elongation during transcription.

Gene Ontology: transcription factor TFIIE complex (GO:0005673); double-stranded DNA binding (GO:0003690); nucleus (GO:0005634); RNA polymerase II general transcription initiation factor activity (GO:0016251); RNA polymerase II preinitiation complex assembly (GO:0051123)

Components:
TfIIEalpha (UniProt O96880)
TfIIEbeta (UniProt O96881)

Comment: PSI-XML 2.5 interaction id 492
Evidence: physical interaction evidence used in manual assertion (ECO:0000353); intact:EBI-202925
References: PMID 10908585, PMID 8650170, PMID 9012800